# Saccharomonospora viridis infection
KEGG disease H01411
Category: Bacterial infectious disease

Saccharomonospora viridis is the type species of the genus Saccharomonospora which belongs to the family Pseudonocardiaceae. Members of the species are frequently found in hot compost and hay, and its spores can cause farmer's lung disease, bagassosis, and humidifier fever. Spores of S. viridis are readily dispersed in air, and the prolonged exposure to spores can apparently result in acute respiratory distress which may lead to irreversible lung damage.

[Pathogens]
- Saccharomonospora viridis

[Classification]
- Human diseases in ICD-11 classification > 12 Diseases of the respiratory system > Lung diseases due to external agents > Pneumonitis > CA70  Hypersensitivity pneumonitis due to organic dust
- Genome-based classification of infectious diseases > Bacterial infections > Infections caused by actinobacteria

[Cross-references]
- ICD-11: CA70

[References]
- Pati A et al. Complete genome sequence of Saccharomonospora viridis type strain (P101). Stand Genomic Sci 1:141-9 (2009) doi:10.4056/sigs.20263
